PTP2 (SGD:S000005734)
GO-CAM causal activity model. Organism: Saccharomyces cerevisiae S288C.

Annotated activities:
- PTP2 acts in maintenance of protein location in nucleus (part of cellular hyperosmotic response; input HOG1) [PMID 10817757]
- PTP2 acts in regulation of sporulation [PMID 10679022]